# Chromatin assembly factor 1 complex
Organism: Saccharomyces cerevisiae S288C
Complex Portal accession: CPX-568
Also called: CAF-1; CAF1; CAC1:CAC2:CAC3; CAC1:CAC2:MSI1
Assembly: Heterotrimer

Catalyzes de novo assembly of nucleosomes onto newly synthesized DNA, involved in chromatin assembly following both DNA replication and some forms of DNA repair. Binds modified histones H3 and H4 and deposits them as a tetramer, preferentially onto replicating DNA, in a step coupled to the replication process. This is followed by deposition of a pair of dimers of histones H2A and H2B mediated by other factor(s) in a process not necessarily coupled to DNA replication. The histone core of nucleosomes consists of two copies of each of histones H2A, H2B, H3 and H4. CAF-1 nucleosome deposition is thought to be involved in heterochromatic silencing. CAF-1 is not required for yeast cell proliferation, suggesting other pathway(s) can compensate.

Gene Ontology: chromatin organization (GO:0006325); nucleosome (GO:0000786); histone binding (GO:0042393); DNA replication-dependent chromatin assembly (GO:0006335); CAF-1 complex (GO:0033186); DNA replication (GO:0006260); DNA repair (GO:0006281)

Components:
1. MSI1 (Histone-binding protein MSI1, UniProt P13712), 1 copy
2. CAC2 (Chromatin assembly factor 1 subunit B, UniProt Q04199), 1 copy
3. RLF2 (Chromatin assembly factor 1 subunit A, UniProt Q12495), 1 copy

Evidence: biological system reconstruction evidence based on inference from background scientific knowledge used in manual assertion (ECO:0005547)
References: PMID 10322140, PMID 14519857, PMID 15542829, PMID 16143623, PMID 30239791